# NAB2
Organism: Homo sapiens
Identifier: Q15742
Protein name: NGFI-A-binding protein 2

Regulation collected from pathway and interaction resources:
1. EGR1 (Early growth response protein 1) activates NAB2 [HINT, HPRD, SPIKE; PMID 19374776, 20690147, 8668170, 12384981]
2. EGR1 (Early growth response protein 1) induces transcription of NAB2 [DoRothEA-A, ENCODE-proximal, ExTRI, FANTOM4, GEREDB, HOCOMOCO, HTRI, HTRIdb, JASPAR, NTNU.Curated, PAZAR, ReMap, SIGNOR, TRRUST, DoRothEA confidence A; PMID 10514413, 16260776, 17631285, 17967787, 19374880, 19888474, 20506119, 20690147, 21559360, 8668170, 9774344]
3. EGR2 (E3 SUMO-protein ligase EGR2) induces transcription of NAB2 [ExTRI, GEREDB, NTNU.Curated, SIGNOR; PMID 18096076, 18203138, 19706684, 20506119, 9774344]
4. EGR3 (Early growth response protein 3) induces transcription of NAB2 [ExTRI, GEREDB, JASPAR, SIGNOR, TRRUST, DoRothEA confidence A; PMID 15171706, 18203138, 19706684, 20506119]
5. E2F4 (Transcription factor E2F4) regulates transcription of NAB2 [HTRIdb; PMID 17531812]
6. ETS2 (Protein C-ets-2) induces transcription of NAB2 [ExTRI, NTNU.Curated; PMID 18096076]
7. ETV1 (ETS translocation variant 1) induces transcription of NAB2 [ExTRI, NTNU.Curated; PMID 18096076]
8. FOXP3 (Forkhead box protein P3) regulates transcription of NAB2 [HTRIdb; PMID 20554955]
9. SP1 (Transcription factor Sp1) induces transcription of NAB2 [HTRI, HTRIdb, DoRothEA confidence D; PMID 16260776]
10. SPI1 (Transcription factor PU.1) induces transcription of NAB2 [SIGNOR; PMID 16923394]
11. Binding partners, no direction known: CWF19L2 [HuRI, IntAct; PMID 25416956, 32296183]; FAM200C [HuRI, IntAct; PMID 25416956, 31515488, 32296183]; LENG1 [HuRI, IntAct; PMID 25416956, 32296183]; NAB2 [HuRI, IntAct; PMID 25416956, 32296183]; NEDD9 [HuRI, IntAct; PMID 21516116, 25416956]; NME7 [HuRI, IntAct; PMID 25416956, 32296183]; PHF1 [HuRI, IntAct; PMID 25416956, 31515488, 32296183]; PHOSPHO2 [HuRI, IntAct; PMID 25416956, 32296183]; PIN1 [HuRI, IntAct; PMID 25416956, 32296183]; RFC5 [HuRI, IntAct; PMID 25416956, 29892012, 31515488, 32296183]; TCHP [HuRI, IntAct; PMID 25416956, 31515488, 32296183]; TGIF2LY [HuRI, IntAct; PMID 25416956, 32296183]; TLE5 [HuRI, InnateDB; PMID 25416956]; ZMYND19 [HuRI, IntAct; PMID 21516116, 25416956, 32296183]

Intercellular roles and location: intracellular